PMID:28580280 Rasal2 mouse
GO-CAM causal activity model. Organism: Mus musculus.
Gene products: Adgre1, Cd68, Hras, Mapk1, Rasal2, Tnf

Activities:
1. activity of Rasal2 [mutant phenotype: PMID 28580280]
   part of: response to glucose [PMID 28580280]

2. activity of Rasal2 [mutant phenotype: PMID 28580280]
   part of: adipose tissue development [PMID 28580280]

3. activity of Rasal2 [mutant phenotype: PMID 28580280]
   part of: response to dietary excess [PMID 28580280]

4. activity of Rasal2 [mutant phenotype: PMID 31408278]
   part of: regulation of protein activation cascade (input Hras; input Mapk1) [PMID 31408278]

5. activity of Hras [mutant phenotype: PMID 31408278]
   part of: adipose tissue development [PMID 31408278]

6. activity of Rasal2 [mutant phenotype: PMID 28580280]
   part of: multicellular organism growth [PMID 28580280]

7. activity of Rasal2 [mutant phenotype: PMID 28580280]
   part of: gene expression (input Cd68; input Adgre1; input Tnf) [PMID 28580280]